MNXR152198: Murein D,D-carboxypeptidase (murein5p3p) (periplasm)

Reaction: D-alanine (MNXM1105731) + Two linked disacharide tetrapeptide and tripeptide murein units (uncrosslinked, middle of chain) (MNXM741016) = Two linked disacharide pentapeptide and tripeptide murein units (uncrosslinked, middle of chain) (MNXM738663) + H2O (WATER)
Mass and charge balanced.
Compounds:
- D-alanine (MNXM1105731; chebi:57416), C3H7NO2, charge 0, SMILES C[C@@H]([NH3+])C(=O)[O-]
- Two linked disacharide tetrapeptide and tripeptide murein units (uncrosslinked, middle of chain) (MNXM741016; biggM:murein4p3p), C71H109N13O39, charge -4, SMILES CC(=O)NC1=COC(CO)C(OC2OC(CO)C(OC3OC(CO)C(OC4OC(CO)C(O)C(O)C4NC(C)=O)C(OC(C)C(=O)NC(C)C(=O)NC(CCC(=O)[O-])C(=O)NC(CCCC([NH3+])C(=O)[O-])C(=O)[O-])C3NC(C)=O)C(O)C2NC(C)=O)C1OC(C)C(=O)NC(C)C(=O)NC(CCC(=O)[O-])C(=O)NC(CCCC([NH3+])C(=O)[O-])C(=O)NC(C)C(=O)[O-]
- Two linked disacharide pentapeptide and tripeptide murein units (uncrosslinked, middle of chain) (MNXM738663; biggM:murein5p3p), C74H114N14O40, charge -4, SMILES CC(=O)NC1=COC(CO)C(OC2OC(CO)C(OC3OC(CO)C(OC4OC(CO)C(O)C(O)C4NC(C)=O)C(OC(C)C(=O)NC(C)C(=O)NC(CCC(=O)[O-])C(=O)NC(CCCC([NH3+])C(=O)[O-])C(=O)[O-])C3NC(C)=O)C(O)C2NC(C)=O)C1OC(C)C(=O)NC(C)C(=O)NC(CCC(=O)[O-])C(=O)NC(CCCC([NH3+])C(=O)[O-])C(=O)NC(C)C(=O)NC(C)C(=O)[O-]
- H2O (WATER; mnx:WATER), H2O, charge 0, SMILES [H]O[H]
EC numbers: 3.4.16.4 (serine-type D-Ala-D-Ala carboxypeptidase)

The same reaction in each source database:
- BiGG MDDCP5ex (Murein D,D-carboxypeptidase (murein5p3p) (periplasm)): D-Alanine + Two linked disacharide tetrapeptide and tripeptide murein units (uncrosslinked, middle of chain) = H2O H2O + Two linked disacharide pentapeptide and tripeptide murein units (uncrosslinked, middle of chain)
- BiGG MDDCP5pp (Murein D,D-carboxypeptidase (murein5p3p) (periplasm)): D-Alanine + Two linked disacharide tetrapeptide and tripeptide murein units (uncrosslinked, middle of chain) = H2O H2O + Two linked disacharide pentapeptide and tripeptide murein units (uncrosslinked, middle of chain)
